Possible Homo sapiens genes, matched automatically to the figure's text: FAS, PEMT, MTR, BHMT, CBS, MFSD2A

Caption: PC-DHA levels depend on nutrition, liver and brain synthesis by PEMT and transport of LPC-DHA across the blood-brain barrier catalyzed by MFSD2A. Plasma PC levels and PC FA molecular species (e.g., PC-DHA) depend on hepatic PC metabolism, the dietary supply of choline and n-3 FA, including DHA, and PC and LPC flux between plasma and tissues (e.g., brain). Hepatic PEMT activity is high and the liver produces large amounts of PC-DHA by methylating PE for the needs of the entire organism. This PC-DHA is secreted by the liver into the circulation as a component of lipoproteins. Brain PEMT activity is relatively low and neuronal and glial PEMT produces PC-DHA to sustain local membranes. PC synthesis by PEMT requires three molecules of SAM that is synthesized from the amino acid, methionine. In addition to PC, PEMT generates SAH that is hydrolyzed to homocysteine. The latter can be converted back to methionine by two pathways: one catalyzed by betaine:homocysteine S-methyltransferase (BHMT) and another catalyzed by vitamin B12-requiring 5-methyltetrahydrofolate-homocysteine S-methyltransferase (MTR), in which methyltetrahydrofolate is used as a methyl donor. Betaine is the product of enzymatic oxidation of choline. Thus, dietary choline is used to produce PC directly and to convert homocysteine to methionine and subsequently to SAM. In this fashion the methyl groups derived from dietary choline can be utilized by PEMT to generate PC-DHA. Recent evidence indicates that the main source of brain DHA is LPC-DHA—the circulating deacylated metabolite of PC-DHA. The transport of LPC-DHA from plasma to the brain is catalyzed by MFSD2A. The blue arrows indicate flux and the black arrows represent enzymatic pathways. Protein names are in red. Dietary DHA is primarily stored in PE in tissues and only a small fraction is incorporated directly into PC. Homocysteine can also be converted to cysteine via cystathionine in a transsulfuration pathway that includes two vitamin B6-requiring enzymes, CBS and CTH. Abbreviations: BHMT, betaine:homocysteine S-methyltransferase; CBS, cystathionine-beta-synthase; CTH, cystathionine gamma-lyase; DHA, docosahexaenoic acid; FA, fatty acid; LPC, lysophosphatidylcholine; MFSD2A, major facilitator superfamily domain containing 2a; MTR, 5-methyltetrahydrofolate-homocysteine S-methyltransferase; PC, phosphatidylcholine; PE, phosphatidylethanolamine; PEMT, phosphatidylethanolamine N-methyltransferase; SAH, S-adenosylhomocysteine; SAM, S-adenosylmethionine.
Paper: Neuroprotective Actions of Dietary Choline. Jan Krzysztof Blusztajn, et al. Nutrients. 2017 Aug;9(8):815. PMC5579609, F3
Pathway figure: PC-DHA levels depend on nutrition, liver and brain synthesis by PEMT and transport of LPC-DHA across the blood-brain barrier catalyzed by MFSD2A
